MUELLER_PPA1&OPDA-TREATMENT_UP
Arabidopsis thaliana, PlantGSEA

Upregulated by PPA1 and OPDA Treatment Dependent on the Presence of TGA2, TGA5, and TGA6 (Table 4 PubmedID:18334669)

Collection: Literature

Genes (52):
RCI2A, CYP72A14, CYP710A1, AT1G17860, AT1G33590, AT5G03490, ABCC4, AT3G25190, AT5G52020, DOX1, NAC053, ABCC1, NRT2.7, AT1G13990, AT1G63340, ELI3-1, CYP89A5, AT3G63380, CYP89A7, CYP72A8, TI1, PHT3;2, ABCC2, AT1G23440, PAD3,
AT5G22860, AT1G72900, AT2G12190, CYP71B6, CYP89A6, AT4G30490, AT5G51500, WRKY45, GSTL1, PLA-I{gamma}1, AT2G43500, MGL, CAD1, ChlAKR, NOGC1, ABCC10, RTFL5, CAX7, GSTU8, AT5G65300, SRG1, AT5G19440, RD2, WRKY31, SGP2,
NIT4, WRKY75
